Pathway: protein pupylation
Organism: Streptomyces avermitilis (strain ATCC 31267 / DSM 46492 / JCM 5070 / NBRC 14893 / NCIMB 12804 / NRRL 8165 / MA-4680)

Class: Protein modification

Member: Pup--protein ligase, gene pafA (SAV_6685), UniProt Q828I4, EC 6.3.1.19
  ATP + [prokaryotic ubiquitin-like protein]-L-glutamate + [protein]-L-lysine = ADP + phosphate + N(6)-([prokaryotic ubiquitin-like protein]-gamma-L-glutamyl)-[protein]-L-lysine.
  Evidence for the pathway: by sequence model
